Ortholog: uncharacterized protein
KEGG ortholog K09917

## Functional classification
- KEGG Orthology (KO) > Not Included in Pathway or Brite > Poorly characterized > Function unknown

## Genes in model organisms
- Escherichia coli K-12 MG1655: yoaH

## Cross-references
- COG: COG3140
